An enzyme

## Reaction
  UDP-alpha-D-glucuronate + luteolin = UDP + luteolin 7-O-beta-D-glucuronide

## Reactions in KEGG
  UDP-glucuronate + Luteolin <=> UDP + Luteolin 7-O-glucuronide (R03589)

## Substrates
  UDP-alpha-D-glucuronate; luteolin

## Products
  UDP; luteolin 7-O-beta-D-glucuronide

## Pathways
  Flavone and flavonol biosynthesis (map00944)

Name of this enzyme: luteolin 7-O-glucuronosyltransferase
EC 2.4.1.189
Class: Transferases > Glycosyltransferases > Hexosyltransferases
Systematic name: UDP-alpha-D-glucuronate:luteolin 7-O-glucuronosyltransferase (configuration-inverting)
Also called: uridine diphosphoglucuronate-luteolin 7-O-glucuronosyltransferase; LGT; UDP-glucuronate:luteolin 7-O-glucuronosyltransferase

## Comment
  The enzyme participates in the biosynthesis of luteolin triglucuronide, the major flavone found in the photosynthetically-active mesophyll of the primary leaves of Secale cereale (rye).

## History
  EC 2.4.1.189 created 1992

## References
  Schulz et al. 3 specific UDP-glucuronate-flavone-glucuronosyl-transferases from primary leaves of Secale cereale. Phytochemistry 27:1261-1267 (1988)
